Organism: Bos taurus
Type: enzyme
General function: Involved in heme binding

## Associated metabolites
Heme

Protein: IDO1 protein (gene IDO1, UniProt A7MBF5, BMDBP01436)